Creatinine
KEGG compound C00791
Also called: 1-Methylglycocyamidine

[Properties]
Formula: C4H7N3O
Exact mass: 113.0589
Mol weight: 113.12

[Reactions]
Creatinine + H2O <=> Creatine (R01884, EC 3.5.2.10)
Creatinine + H2O <=> N-Methylhydantoin + Ammonia (R02922, EC 3.5.4.21)
Phosphocreatine <=> Creatinine + Orthophosphate (R07420)

[Pathways]
Arginine and proline metabolism (map00330)
Metabolic pathways (map01100)

[Modules]
Creatine pathway (M00047)

[Networks]
Glycine, serine and arginine metabolism (nt06033)

[Comment]
Same as: D03600

[Cross-references]
CAS: 60-27-5
PubChem: 4049
ChEBI: 16737
J-GLOBAL: J1.397H
